MNXR204492: reaction in the MetaNetX namespace

Reaction: cerivastatin-M24 [side 1] = cerivastatin-M24 [side 2]
Mass and charge balanced. Transport between compartments.
Compounds:
- cerivastatin-M24 (MNXM1582205; vmhM:crvsm24), C24H29FNNaO6, charge 0, SMILES CC(C)C1=NC(C(C)CO)=C(CO)C(C2=CC=C(F)C=C2)=C1C=CC(O)CC(O)C(=O)[O-].[Na+]

The same reaction in each source database:
- VMH CRVSM24itr: cerivastatin-M24 [endoplasmic reticulum] => cerivastatin-M24 [cytosol]
- VMH CRVSM24tev: cerivastatin-M24 [cytosol] => cerivastatin-M24 [extracellular]
